One subsystem of Scott2024 - Genome-scale metabolic model of Clostridium luticellarii (BioModels MODEL2411260001), a genome-scale metabolic model of Clostridium luticellarii: 1 reaction and 1 gene.
The model assigns no subsystems; reactions are grouped by the KEGG pathway of their KEGG reaction, so a group may be only a fragment of its pathway.

- Acetyl-CoA + H+ + Nicotinamide adenine dinucleotide - reduced -> Acetaldehyde + Coenzyme A + Nicotinamide adenine dinucleotide in the cytosol. Acetaldehyde dehydrogenase (acetylating) (EC 1.2.1.10), encoded by PRR85740.1.

Subsystem: Xylene degradation